Organism: Mus musculus
Source: TRRUST v2
Content: regulatory links found by sentence-based text mining and checked by hand

Activated targets (14):
- Bace1 (beta-site APP cleaving enzyme 1): PMID 17303576
- Bsg (basigin): PMID 22678117
- Ccn2 (cellular communication network factor 2): PMID 15315937
- Cited2 (Cbp/p300-interacting transactivator, with Glu/Asp-rich carboxy-terminal domain, 2): PMID 16579983
- Crebbp (CREB binding protein): PMID 20948541
- Dll4 (delta like canonical Notch ligand 4): PMID 17045587
- Hey1 (hairy/enhancer-of-split related with YRPW motif 1): PMID 17045587
- Hey2 (hairy/enhancer-of-split related with YRPW motif 2): PMID 17045587
- Mdk (midkine): PMID 15197188
- Mt1 (metallothionein 1): PMID 18337454
- Pfkfb3 (6-phosphofructo-2-kinase/fructose-2,6-biphosphatase 3): PMID 14623077
- Serpine1 (serine (or cysteine) peptidase inhibitor, clade E, member 1): PMID 17197388
- Snai1 (snail family zinc finger 1): PMID 21257819
- Vegfa (vascular endothelial growth factor A): PMID 11749701, 14633603, 17053163, 18021292, 14707731, 18835464, 19016766, 23528251, 23560444

Targets reported both ways (1):
- Epo (erythropoietin): PMID 17712557, 8524640, 21212189, 23528251

Targets, direction not stated (6):
- Fam162a (family with sequence similarity 162, member A): PMID 15082785
- G6pc1 (glucose-6-phosphatase catalytic subunit 1): PMID 22787137
- Hmox1 (heme oxygenase 1): PMID 23528251
- Myocd (myocardin): PMID 15197188
- Ptgs2 (prostaglandin-endoperoxide synthase 2): PMID 21149600
- Tuft1 (tuftelin 1): PMID 22243227

Transcription factor: Hif1a (hypoxia inducible factor 1, alpha subunit)
